Hyperactivation of ACE/Ang-II/AT1R axis leads to Increased Angiotensin II
Key event relationship 2326, AOP-Wiki
Upstream event: Hyperactivation of ACE/Ang-II/AT1R axis
Downstream event: Increased Angiotensin II

Part of:
- Hyperactivation of ACE/Ang-II/AT1R axis leading to chronic kidney disease (AOP 384)